Pathway figure: Functions of the XAF-1 protein in promoting p53 mediated apoptosis
Paper: Spontaneous and inherited TP53 genetic alterations. Arnold J. Levine. Oncogene. 2021;40(41):5975-5983. PMC8516647, F4
Automatic matches of the figure's words to Homo sapiens gene names (unchecked): XAF1, SIAH2, HIPK2, MDM2
Automatic matches of the figure's words to Mus musculus gene names (unchecked): Xaf1, Siah2, Hipk2, Mdm2

Caption: 1. The XAF-1 protein binds to the p53 protein in the proline domain and dissociates MDM-2 from p53, stabilizing p53. 2. The XAF-1 protein binds to the ubiquitin ligase SIAH-2, which inhibits its functions, increasing the levels and activity of HIPK-2, which in turn phosphorylates p53-serine 46, which promotes the transcription of a pro-apoptotic p53 pathway. 3. The XAF-1 protein also binds to ZNF-313, a ubiquitin ligase that promotes the degradation of the p21 protein (cell cycle arrest). This is also is a pro-apoptotic activity [].
